# Lactitol Drug Metabolism (SMP0130561)

Organism: Homo sapiens
Category: Metabolite Pathway / Metabolic

## Summary
Lactitol is a drug that is not metabolized by the human body as determined by current research and biotransformer analysis. Lactitol passes through the liver and is then excreted from the body mainly through the kidney.

## Proteins
Solute carrier organic anion transporter family member 1B1 (SLCO1B1, Q9Y6L6)

## Compounds and other labels in the diagram
Lactitol; Liver

## References
PMID 29126136, PMID 10358072, PMID 10601278, PMID 10644574